RHEA:19645: D-threo-aldose 1-dehydrogenase

Enzyme classification: EC 1.1.1.122, D-threo-aldose 1-dehydrogenase
Equation: a D-threo-aldose + NAD(+) = a D-threo-aldono-1,5-lactone + NADH + H(+)
Participants:
- a D-threo-aldose [(2S,3R)-aldopyranose]: CHEBI:27378; formula C5H9O5R, charge 0; SMILES *C1OC(O)[C@@H](O)[C@H](O)C1O
- NAD(+) [NAD(1−)]: CHEBI:57540; formula C21H26N7O14P2, charge -1; SMILES NC(=O)c1ccc[n+]([C@@H]2O[C@H](COP(=O)([O-])OP(=O)([O-])OC[C@H]3O[C@@H](n4cnc5c(N)ncnc54)[C@H](O)[C@@H]3O)[C@@H](O)[C@H]2O)c1
- a D-threo-aldono-1,5-lactone [(2S,3R)-aldono-1,5-lactone]: CHEBI:28991; formula C5H7O5R, charge 0; SMILES *C1OC(=O)[C@@H](O)[C@H](O)C1O
- NADH [NADH(2−)]: CHEBI:57945; formula C21H27N7O14P2, charge -2; SMILES NC(=O)C1=CN([C@@H]2O[C@H](COP(=O)([O-])OP(=O)([O-])OC[C@H]3O[C@@H](n4cnc5c(N)ncnc54)[C@H](O)[C@@H]3O)[C@@H](O)[C@H]2O)C=CC1
- H(+) [hydron]: CHEBI:15378; formula H, charge 1; SMILES [H+]
Reaction SMILES (left to right): *C1OC(O)[C@@H](O)[C@H](O)C1O.NC(=O)C1=CC=C[N+]([C@@H]2O[C@H](COP(=O)([O-])OP(=O)([O-])OC[C@H]3O[C@@H](N4C=NC5=C4N=CN=C5N)[C@H](O)[C@@H]3O)[C@@H](O)[C@H]2O)=C1>>*C1OC(=O)[C@@H](O)[C@H](O)C1O.NC(=O)C1=CN([C@@H]2O[C@H](COP(=O)([O-])OP(=O)([O-])OC[C@H]3O[C@@H](N4C=NC5=C4N=CN=C5N)[C@H](O)[C@@H]3O)[C@@H](O)[C@H]2O)C=CC1.[H+]
Status: approved, chemically balanced.
Gene Ontology function: GO:0047834 D-threo-aldose 1-dehydrogenase activity
Cross-references: MetaCyc D-THREO-ALDOSE-1-DEHYDROGENASE-RXN; KEGG R07148
Comment: Cited by: "Purification and characterization of L-fucose (L-galactose) dehydrogenase from Pseudomonas sp. No. 1143." Horiuchi T., Suzuki T., Hiruma M., Saito N. Agric. Biol. Chem. 53:1493-1501(1989)
Specific form of: an aldopyranose + NAD(+) = aldono-1,5-lactone + NADH + H(+) (RHEA:15917)
General form of 3 reaction(s):
- L-fucose + NAD(+) = L-fucono-1,5-lactone + NADH + H(+) (RHEA:81515)
- D-arabinose + NAD(+) = D-arabinono-1,5-lactone + NADH + H(+) (RHEA:81519)
- L-galactose + NAD(+) = L-galactono-1,5-lactone + NADH + H(+) (RHEA:81523)

Enzymes curated in Swiss-Prot (1 proteins, 1 organisms):
- Pseudomonas sp: fdh, D-threo-aldose 1-dehydrogenase (Q52472; experimental)

Literature: PMID:40609, PMID:4309152
